Pathway: lipoprotein biosynthesis (signal peptide cleavage)
Organism: Staphylococcus aureus (strain MW2)

Class: Protein modification

Member: Lipoprotein signal peptidase, gene lspA (MW1079), UniProt P65268, EC 3.4.23.36
  Release of signal peptides from bacterial membrane prolipoproteins. Hydrolyzes -Xaa-Yaa-Zaa-|-(S,diacylglyceryl)Cys-, in which Xaa is hydrophobic (preferably Leu), and Yaa (Ala or Ser) and Zaa (Gly or Ala) have small, neutral side chains.
  Location: Cell membrane; Multi-pass membrane protein
  Evidence for the pathway: by sequence model
